Organism: Homo sapiens
Source: DIANA-TarBase

Experimentally supported targets (38):
CCT2, CD44, CERS2, CKAP4, CREBRF, CYB5R3, DSEL, ERBIN, ERCC4, FOXK1, FRMPD4, GGA3, GLIS3, HADHA, HOXA10, LPAR1, MME, NARS2, NBAS, PLAGL2, PLEKHB2, RGS4, RIF1, SIK2, SLC20A1,
SLC39A6, SNRPD1, SRRM2, SUGP2, TAOK1, TDG, TGFBR2, TIMP2, TMEM200A, TNFRSF10B, TRIM4, TXLNA, YWHAZ

microRNA: hsa-miR-518d-5p
